Reaction: beta-D-fructose (MNXM1364098) + H(+) (MNXM1) + ATP (MNXM3) = ADP (MNXM40333) + D-Allose 6-phosphate (MNXM729665)
Mass and charge balanced.
Compounds:
- beta-D-fructose (MNXM1364098; chebi:28645), C6H12O6, charge 0, SMILES OC[C@H]1O[C@](O)(CO)[C@@H](O)[C@@H]1O
- H(+) (MNXM1; mnx:PROTON), H, charge 1, SMILES [H+]
- ATP (MNXM3; chebi:30616), C10H12N5O13P3, charge -4, SMILES NC1=NC=NC2=C1N=CN2[C@@H]1O[C@H](COP(=O)([O-])OP(=O)([O-])OP(=O)([O-])[O-])[C@@H](O)[C@H]1O
- ADP (MNXM40333; chebi:456216), C10H12N5O10P2, charge -3, SMILES NC1=NC=NC2=C1N=CN2[C@@H]1O[C@H](COP(=O)([O-])OP(=O)([O-])[O-])[C@@H](O)[C@H]1O
- D-Allose 6-phosphate (MNXM729665; keggC:C02962), C6H13O9P, charge 0, SMILES O=P(O)(O)OC[C@H]1OC(O)[C@H](O)[C@H](O)[C@@H]1O

The same reaction in each source database:
- ModelSEED: ATP + beta-D-Fructose = ADP + H+ + D-Hexose 6-phosphate

Names: hexokinase; ATP-dependent hexokinase; ATP:D-hexose 6-phosphotransferase; HEXOKINASE-RXN.c.metaexp.BETA-D-FRUCTOSE_FRU1P; glucose ATP phosphotransferase; hexokinase (phosphorylating); hexokinase D; hexokinase type IV; hexokinase type IV glucokinase; HEXOKINASE-RXN.d.metaexp.BETA-D-FRUCTOSE_FRU1P; HEXOKINASE-RXN.n.maizeexp.BETA-D-FRUCTOSE_FRU1P
EC numbers: 2.7.1.1 (hexokinase)
Source identifiers: ModelSEED rxn36736, ModelSEED rxn36743, ModelSEED rxn38146
MetaNetX MNXR182001
